Dynlt1b (MGI:MGI:98643)
GO-CAM causal activity model. Organism: Mus musculus.

Annotated activities:
- Dynlt1b has G-protein beta-subunit binding [direct assay: PMID 17491591]
- Dynlt1b has GTP-dependent protein binding; input Rab3c [physical interaction: PMID 21262767]
- Dynlt1b has GTP-dependent protein binding; input Rab3b [physical interaction: PMID 21262767]
- Dynlt1b has GTP-dependent protein binding; input Rab3a [physical interaction: PMID 21262767]
- Dynlt1b has GTP-dependent protein binding; input Rab3d [physical interaction: PMID 21262767]
- Dynlt1b acts causally upstream of or within positive regulation of neuron projection development (occurs in hippocampal neuron) [mutant phenotype: PMID 17491591]
- Dynlt1b acts causally upstream of or within negative regulation of ERK1 and ERK2 cascade [direct assay: PMID 22028875]
- Dynlt1b has protein binding; occurs in neuroblast (sensu Vertebrata) [physical interaction: PMID 11751937]
- Dynlt1b has protein binding; input Rab3d [physical interaction: PMID 21262767]
- Dynlt1b has protein binding; input Hcrtr1 [physical interaction: PMID 22028875]
- Dynlt1b has protein binding; input Dync1i1 [physical interaction: PMID 11148215]
- Dynlt1b has protein binding; input Hcrtr2 [physical interaction: PMID 22028875]
Other statements:
- Dynlt1b (located in Golgi apparatus) [direct assay: PMID 9677391]
- Dynlt1b (located in cell body (part of hippocampal neuron)) [direct assay: PMID 17491591]
- Dynlt1b (located in growth cone (part of hippocampal neuron)) [direct assay: PMID 17491591]
- Dynlt1b (part of cytoplasmic dynein complex) [sequence orthology: PMID 8943288]